RPL19A (SGD:S000002156)
Organism: Saccharomyces cerevisiae S288C
Type: Gene Ontology causal activity model

Annotated activities:
- RPL19A acts in cytoplasmic translation [curator inference: PMID 11983894]
- RPL19A has structural constituent of ribosome [curator inference: PMID 11983894]
Other statements:
- RPL19A (part of cytosolic large ribosomal subunit) [direct assay: PMID 11983894]